MNXR164294: reaction in the MetaNetX namespace

Reaction: an apo-["base-off/His-on" B12-enzyme] (MNXM1089673) + adenosylcob(III)alamin-[corrinoid adenosyltranferase] (MNXM743792) = a [corrinoid adenosyltransferase] (MNXM1089719) + adenosylcobalamin-[methylmalonyl-CoA mutase] (MNXM743793)
Not balanced or not checked.

The same reaction in each source database:
- MetaCyc RXN-19365: adenosylcob(III)alamin-[corrinoid adenosyltranferase] + Apo-Base-off-His-on-Enzymes + H+ => Holo-Base-off-His-on-Enzymes + a [corrinoid adenosyltransferase]
